MNXR160394: Transport of 1-Pentadecanoylglycerophosphocholine, Sn1-Lpc (15:0)

Reaction: H(+) (MNXM1) [side 1] + ADP (MNXM40333) [side 1] + 1-pentadecanoyl-sn-glycero-3-phosphocholine (MNXM60743) [side 2] + phosphate (MNXM9) [side 1] = ATP (MNXM3) [side 1] + 1-pentadecanoyl-sn-glycero-3-phosphocholine (MNXM60743) [side 1] + H2O (WATER) [side 1]
Mass and charge balanced. Transport between compartments.
Compounds:
- H(+) (MNXM1; mnx:PROTON), H, charge 1, SMILES [H+]
- ADP (MNXM40333; chebi:456216), C10H12N5O10P2, charge -3, SMILES NC1=NC=NC2=C1N=CN2[C@@H]1O[C@H](COP(=O)([O-])OP(=O)([O-])[O-])[C@@H](O)[C@H]1O
- 1-pentadecanoyl-sn-glycero-3-phosphocholine (MNXM60743; chebi:131924), C23H48NO7P, charge 0, SMILES CCCCCCCCCCCCCCC(=O)OC[C@@H](O)COP(=O)([O-])OCC[N+](C)(C)C
- phosphate (MNXM9; chebi:43474), HO4P, charge -2, SMILES [H]OP(=O)([O-])[O-]
- ATP (MNXM3; chebi:30616), C10H12N5O13P3, charge -4, SMILES NC1=NC=NC2=C1N=CN2[C@@H]1O[C@H](COP(=O)([O-])OP(=O)([O-])OP(=O)([O-])[O-])[C@@H](O)[C@H]1O
- H2O (WATER; mnx:WATER), H2O, charge 0, SMILES [H]O[H]

The same reaction in each source database:
- BiGG PCHOLN15_HSABCt (Transport of 1-Pentadecanoylglycerophosphocholine, Sn1-Lpc (15:0)): ADP C10H12N5O10P2 [cytosol] + H+ [cytosol] + Phosphate [cytosol] + 1-Pentadecanoylglycerophosphocholine, Sn1-Lpc (15:0) [extracellular] = ATP C10H12N5O13P3 [cytosol] + H2O H2O [cytosol] + 1-Pentadecanoylglycerophosphocholine, Sn1-Lpc (15:0) [cytosol]
